Scheme of the mechanism by which pioglitazone (PIO) regulates hepatic metabolites, lipids and related gene‐expression patterns (italicized)
Metabolomic and lipidomic analysis of the effect of pioglitazone on hepatic steatosis in a rat model of obese Type 2 diabetes. Hyekyung Yang, et al. Br J Pharmacol. 2018 Sep;175(17):3610-3625. PMC6086983, F4

Scheme of the mechanism by which pioglitazone (PIO) regulates hepatic metabolites, lipids and related gene‐expression patterns (italicized). All metabolites, lipids and related gene‐expression patterns in the PIO‐treated groups compared to the control groups are illustrated in the heat map. Pioglitazone down‐regulates hepatic de novo synthesis of fatty acids and disrupts uptake and transport of exogenous fatty acids, which may contribute to reduced availability of fatty acids for TG and phospholipid biosynthesis in the liver. In addition, pioglitazone treatment lowers the function of PLA2, but not LPCAT, leading to decreased production of lysophospholipids. Pioglitazone also increases fatty acid oxidation. These changes may contribute to the decreased accumulation of lipid in the liver. The pathway was modified from KEGG (http://www.genome.jp/kegg). FFA, free fatty acid; FA transporter, fatty acid transporter.

Candidate Homo sapiens genes, from OCR of the figure and alias matching: CD36, DGAT2, FAS, ACD, ACY1, PC, TG, LPCAT3
